S-adenosyl-L-methionine:4-amino-anhydrotetracycline N-methyltransferase
KEGG reaction R09191

## Equation
4-Amino-anhydrotetracycline + 2 S-Adenosyl-L-methionine <=> Anhydrotetracycline + 2 S-Adenosyl-L-homocysteine

## Compounds
- S-Adenosyl-L-methionine (C00019, C15H22N6O5S)
- S-Adenosyl-L-homocysteine (C00021, C14H20N6O5S)
- Anhydrotetracycline (C02811, C22H22N2O7)
- 4-Amino-anhydrotetracycline (C06654, C20H18N2O7)

## Substrate-product pairs
- S-Adenosyl-L-methionine / S-Adenosyl-L-homocysteine (RC00003)
- Anhydrotetracycline / 4-Amino-anhydrotetracycline (RC01515)

## Pathways
- Tetracycline biosynthesis (map00253)
- Biosynthesis of type II polyketide products (map01057)
- Metabolic pathways (map01100)
- Biosynthesis of secondary metabolites (map01110)

## Modules
- Tetracycline/oxytetracycline biosynthesis, pretetramide => tetracycline/oxytetracycline (M00780)
- Chlortetracycline biosynthesis, pretetramide => chlortetracycline (M00823)

## Enzymes
- 4-amino-anhydrotetracycline N4-methyltransferase (EC 2.1.1.335)

## Orthologs
- 4-amino-anhydrotetracycline N4-methyltransferase (oxyT, ctcO, K14255)

## References
- Pickens LB and Tang Y. Oxytetracycline biosynthesis. J Biol Chem 285:27509-15 (2010) PMID:20522541
- Zhang W et al. Identifying the minimal enzymes required for anhydrotetracycline biosynthesis. J Am Chem Soc 130:6068-9 (2008) PMID:18422316
